Acetylcholinesterase (AchE) Inhibition
Key event 12, AOP-Wiki

Level of organisation: Cellular
Cell type: eukaryotic cell
Organ: nervous system
Component: process acetylcholinesterase activity (GO:0003990), object acetylcholinesterase (PR:000003626), action decreased
Upstream events: Acetylcholine accumulation in synapses; Overactivation, NMDARs
Downstream events: Increased Cholinergic Signaling; Acetylcholine accumulation in synapses; Respiratory distress/arrest; Dysregulation of heart rate and vascular tone; Increased Mortality; Decrease, Population growth rate; Impaired coordination and movement; Activation of Cyp2E1; Increase, CNS Neural cell death; Synaptic dysfunction; Increased Muscarinic Acetylcholine Receptors
Life stages: All life stages (high)
Sex: Unspecific (high)

Part of:
- Acetylcholinesterase inhibition leading to acute mortality (AOP 16, as molecular initiating event)
- Acetylcholinesterase Inhibition Leading to Neurodegeneration (AOP 281, as molecular initiating event)
- Acetylcholinesterase Inhibition leading to Acute Mortality via Impaired Coordination & Movement​ (AOP 312, as molecular initiating event)
- Organo-Phosphate Chemicals induced inhibition of AChE  leading to impaired cognitive function (AOP 405, as molecular initiating event)
- Inhibition of AChE and activation of CYP2E1 leading to sensory axonal peripheral neuropathy and mortality (AOP 450, as molecular initiating event)
- Neuron defect induced early behavioral change (AOP 471, as key event)
- Inhibition of acetylcholinesterase (AChE) leading to arrhythmias (AOP 559, as molecular initiating event)

How it works:
"Acetylcholinesterase is found primarily in blood, brain, and muscle, and regulates the level of the neurotransmitter ACh [acetylcholine] at cholinergic synapses of muscarinic and nicotinic receptors. Acetylcholinesterase features an anionic site (glutamate residue), and an esteratic site (serine hydroxyl group) (Wilson, 2010; Soreq, 2001). In response to a stimulus, ACh is released into the synaptic cleft and binds to the receptor protein, resulting in changes to the flow of ions across the cell, thereby signaling nerve and muscle activity. The signal is stopped when the amine of ACh binds at the anionic site of AChE, and aligns the ester of ACh to the serine hydroxyl group of the enzyme. Acetylcholine is subsequently hydrolyzed, resulting in a covalent bond with the serine hydroxyl group and the subsequent release of choline, followed by a rapid hydrolysis of the enzyme to form free AChE and acetic acid (Wilson, 2010; Soreq, 2001)." [From Russom et al. 2014. Environ. Toxicol. Chem. 33: 2157-2169]
Molecular target gene symbol: ACHE
KEGG enzyme: EC 3.1.1.7

How it is measured or detected:
- Direct measures of AChE activity levels can be made using the modified Ellman method, although selective inhibitors that remove other cholinesterases not directly related to cholinergic responses (e.g., butyrylcholinesterase) are required [45,46].
- Radiometric methods have been identified as better for measuring inhibition because of carbamylation (carbamate exposure) [20,46,47].
- TOXCAST: NVS_ENZ_hAChE
- A direct measure of cholinesterase activity levels can be made within the relevant tissues after in vivo exposure, specifically the brain as well as red blood cells in mammals. Some analytical methods used to measure cholinesterase activity may not distinguish between butyrylcholinesterase, which is found with AChE in plasma and some skeletal and muscle tissues. Although the structure of butyrylcholinesterase is very similar to AChE, its biological function is not clear, and its activity is not associated with cholinergic response covered under this AOP (Lushington et al., 2006). Therefore experimental procedures used to measure cholinesterase as well as the tissue analyzed should be considered when evaluating studies reporting AChE inhibition (Wilson 2010; Wilson and Henderson 2007). For measuring AChE levels, the Ellman method is recommended with some modifications (Ellman et al., 1961; Wilson et al., 1996) while radiometric methods have been identified as better for measuring inhibition due to carbamylation (carbamate exposure) (see Wilson 2010; Wilson et al., 1996; Johnson and Russell 1975).
- In order to effectively bind to the AChE enzyme, thion forms of OPs (i.e., RO)3P=S) must first undergo a metabolic activation via mixed function oxidases to yield the active, oxon form (Fukuto 1990). Estimating the potential toxicity in whole organisms based on in vitro data may be problematic since metabolic activation may be required (e.g., phosphorothionates) and may not be reflected in the in vitro test result (Guo et al. 2006; Lushington et al. 2006).
- Typically, carbamates do not require metabolic activation in order to bind to the enzyme, although some procarbamates (e.g., carbosulfan) have been developed that are not direct inhibitors of AChE, but take advantage of metabolic distinctions between taxa, resulting in a toxic form in invertebrates (e.g., carbofuran) but not vertebrate species (Stenersen 2004). Therefore in vitro assays measuring AChE inhibition for procarbamates in invertebrate species will not account for metabolic activation and therefore may not represent the actual enzyme activity.

Taxonomic applicability:
AChE is present in all life stages of both vertebrate and invertebrate species (Lu et al 2012).
-
Acetylcholinesterase associated with cholinergic responses in most insects is coded by the ace1 gene and in vertebrates by the ace gene (Lu et al 2012; Taylor 2011.
-
Plants have AChE but it is most likely involved in regulation of membrane permeability and the ability of a leaf to unroll (Tretyn and Kendrick 1991).
-
The primary amino acid sequence of the AChE enzyme is relatively well conserved across vertebrate and invertebrate species, suggesting that chemicals are likely to interact with the enzyme in a similar manner across a wide range of animals. From the sequence similarity analyses, the taxonomic domain of applicability of this MIE likely includes species belonging to many lineages, including branchiopoda (crustaceans, e.g., daphnids), insecta (insects), arachnida (arachnids, e.g., spiders, ticks, scorpions), cephalopoda (molluscans, e.g., octopods, squids), lepidosauria (reptiles, e.g., snakes, lizards), chondrichthyes (cartilaginous fishes, e.g., sharks), amphibia (amphibians), mammalian (mammals), aves (birds), actinopterygii (bony fish), ascidiacea (sac-like marine invertebrates), trematoda (platyhelminthes, e.g., flatworms), and gastropoda (gastropods, e.g., snails and slugs) Species within these taxonomic lineages and others are predicted to be intrinsically susceptible to chemicals that target functional orthologs of the daphnid AChE (Russom, 2014).
-
Advanced computational approaches such as crystal structures of the enzyme and transcriptomics have provided empirical evidence of the enzyme structure, relevant binding sites, and function across species (Lushington et al., 2006; Lu et al., 2012; Wallace 1992).
Studies have found that AChE activity increases as the organism develops.
-
Prakesh and Kaur 1982 looked at AChE inhibition across three insect species; controls and those exposed to DDVP. They saw little difference in the larval stages but did see increased inhibition in pupal and adult stages (greatest inhibition).
-
Karanth and Pope 2003 looked at AChE and acetylcholine synthesis in rat striatum in controls and animals exposed to 0.3 and 1 times the maximum tolerated dose. Although these doses are below the lethal concentrations and they mention that not observed cholinergic responses were observed, they do provide differences related to life stages of the rodents.
-
Grue et al 1981 present baseline (no toxicity exposure) in wild starlings (both sexes) of brain cholinesterase and found activity increased as birds aged from 1-20 days until it reached a steady state at adulthood.
-
A study with Red Flour Beetle found that the gene associated with cholinergic functions (Ace1) was expressed at all life-stages, with increases as the organism developed from egg to larva to pupa to adult. (Lu et al., 2012 cited in Russom et al 2014.)
-
In mammals and birds, studies have determined that skeletal muscles of immature birds and mammals contain both butyrylcholinesterase and AChE, with butyrylcholinesterase decreasing and AChE increasing as the animal develops (Tsim et al. 1988; Berman et al, 1987).
-
Another study found that changes in AChE within the developing pig brain were dependent on the area of the brain, and life stage of the animal, with significant decreases in activity within the pons and hippocampus from birth to 36 months, and no significant change in activity in the cerebellum, where activity increased up to four months of age, leveling off thereafter (Adejumo and Egbunike, 2004).

References:
-
Augustinsson KB. 1957. Assay methods for cholinesterases. Methods of Biochemical Analysis, Vol 5, Interscience Publishers, Inc., New York, NY, USA, pp 1-63.
-
Ecobichon, D.J. 2001. Toxic effects of pesticides. In: C.D. Klaassen (Ed.), Casarett and Doull’s Toxicology: The Basic Science of Poisons; Sixth Edition. (pp. 763-810). McGraw-Hill, New York, NY.
-
Ellman GL, Courtney KD, Andres V Jr, Featherstone RM. 1961. A new and rapid colormetric determination of acetylcholinesterase activity. Biochem Pharmacol 7:88-95.
-
Fukuto, TR. 1990. Mechanism of action of organophosphorus and carbamate insecticides. Environ Health Perspect. 87:245-254.
-
Guo, J.-X., J.J.-Q. Wu, J.B. Wright, and G.H. Lushington. 2006. Mechanistic insight into acetylcholinesterase inhibition and acute toxicity of organophosphorus compounds: A molecular modeling study. Chem. Res. Toxicol. 19: 209-216.
-
Johnson CD, Russell RL. 1975. A rapid, simple radiometric assay for cholinesterase suitable for multiple determinations. Anal Biochem 64:229-238.
-
Kropp, T.J., and Richardson, R.J. 2003. Relative inhibitory potencies of chlorpyrifos oxon, chlorpyrifos methyl oxon, and mipafox for acetylcholinesterase versus neuropathy target esterase. J. Toxicol. Environ.l Health, Part A, 66:1145–1157.
-
Lu Y, Park Y, Gao X, Zhang X, Yoo J, Pang X-P, Jiang H, Zhu KY. 2012. Cholinergic and non-cholinergic functions of two acetylcholinesterase genes revealed by gene-silencing in Tribolium castaneum. Sci Rep 2:1-7.
-
Ludke JL, Hill EF, Dieter MP. 1975. Cholinesterase (ChE) response and related mortality among birds fed ChE inhibitors. Arch Environ ContamToxicol 3:1–21.
-
Lushington, G.H., J-X. Guo, and M.M. Hurley. 2006. Acetylcholinesterase: Molecular modeling with the whole toolkit. Curr. Topics Medic. Chem. 6: 57-73.
-
Mileson, BE, Chambers JE, Chen WL, Dettbarn W, Ehrich M, Eldefrawi AT, Gaylor DW, Hamernik K, Hodgson E, Karczmar AG, Padilla S, Pope CN, Richardson RJ, Saunders DR, Sheets LP, Sultatos LG, Wallace KB. 1998. Common mechanism of toxicity: A case study of organophosphorus pesticides. Toxicol Sci 41:8-20.
-
Moser, Virginia C. 2011. “Age-Related Differences in Acute Neurotoxicity Produced by Mevinphos, Monocrotophos, Dicrotophos, and Phosphamidon.” Neurotoxicology and Teratology 33 (4): 451–57. https://doi.org/10.1016/j.ntt.2011.05.012.
-
Monserrat, J.M. and A. Bianchini. 2001. Anticholinesterase effect of eserine (physostigmine) in fish and crustacean species. Braz. Arch. Biol. Technol. 44(1): 63-68.
-
Russom, Christine L., Carlie A. LaLone, Daniel L. Villeneuve, and Gerald T. Ankley. 2014. “Development of an Adverse Outcome Pathway for Acetylcholinesterase Inhibition Leading to Acute Mortality.” Environmental Toxicology and Chemistry 33 (10): 2157–69. https://doi.org/10.1002/etc.2662.
-
Schűűrmann G. 1992. Ecotoxicology and structure-activity studies of organophosphorus compounds. Rational Approaches to Structure, Activity, and Ecotoxicology of Agrochemicals, CRC Press, Boca Raton, FL, USA pp 485-541
-
Sogob MA, Vilanova E. 2002. Enzymes involved in the detoxification of organophosphorus, carbamate and pyrethroid insecticides through hydrolysis. Toxicol Lett 128:215-228.
-
Soreq H, Seidman S. 2001. Acetylcholinesterase -- New roles for an old actor. Nature Reviews Neurosci 2:294-302.
-
Stenersen, J. 2004. Specific enzyme inhibitors. In: Chemical Pesticides: Mode of action and toxicology. (41 p). CRC Press, Boca Raton, FL.
-
Taylor P. 2011. Anticholinesterase agents. Goodman and Gilman’s The Pharmacological Basis of Therapeutics, 12th ed, McGraw Hill, New York, NY, USA, pp 255-276.
-
Tretyn A, Kendrick RE. 1991. Acetylcholine in plants: Metabolism and mechanism of action. Bot Rev 57:33-73.
-
Wilson BW, Padilla S, Henderson JD, Brimijoin S, Dass PD, Elliot G, Jaeger B, Lanz D, Pearson R, Spies R. 1996. Factors in standardizing automated cholinesterase assays. J Toxicol Environ Health 48:187-195.
-
Wilson, B.W. and J.D. Henderson. 2007. Determination of cholinesterase in blood and tissue. Current Protocols in Toxicology 12.13.1-12.13.16.
-
Wilson BW. 2010. Cholinesterases. Hayes’ Handbook of Pesticide Toxicology, 3rd ed, Vol 2. Elsevier, Amsterdam, The Netherlands, pp 1457-1478.